Organism: Homo sapiens

## Subunits
Troponin C, skeletal muscle (TNNC2, UniProt P02585). Troponin is the central regulatory protein of striated muscle contraction. Tn consists of three components:Tn-I which is the inhibitor of actomyosin ATPase, Tn-T which contains the binding site for tropomyosin and Tn-C. The binding of calcium to Tn-C abolishes the inhibitory action of Tn on actin filaments
Troponin I, slow skeletal muscle (TNNI1, UniProt P19237). Troponin I is the inhibitory subunit of troponin, the thin filament regulatory complex which confers calcium-sensitivity to striated muscle actomyosin ATPase activity
Troponin T, slow skeletal muscle (TNNT1, UniProt P13805). Troponin T is the tropomyosin-binding subunit of troponin, the thin filament regulatory complex which confers calcium-sensitivity to striated muscle actomyosin ATPase activity

Enzyme or complex: Troponin, slow skeletal muscle